EC 3.1.1.11: pectinesterase (BRENDA) (part 10 of 14)
Reaction: Pectin + n H2O = n methanol + pectate

pH range:
- at pH 7.0 and above in the presence of 100 mM NaCl, Ani-PME2 is nearly inactive; Aspergillus niger [Kent 2016]
- 1-6 (pH 1.0: about 75% of maximal activity, pH 6.0: about 35% of maximal activity, hydrolysis of low molecular pectic acid methyl ester); Athelia rolfsii [Yoshihara 1977]
- 2-5 (about 75% of maximal activity at pH 2.0 and at pH 5.0, hydrolysis of pectin); Athelia rolfsii [Yoshihara 1977]
- 3-9; Ficus pumila var. awkeotsang [Peng 2005]
- 3-9 (poor activity at pH 3.0 to pH 5.0, slight activity at pH 6.0, optimum range at pH 7.0 to pH 9.0 with an activity maximum at pH 8.0); Hippophae rhamnoides subsp. rhamnoides, Hippophae rhamnoides subsp. mongolica [Harrison 2006]
- 3.3-4.2 (over 70% of maximal activity within this range); Aspergillus niger [Zhang 2018]
- 3.5-4.5; Citrus aurantiifolia, Citrus aurantium [Tribess 2006]
- 3.5-5.5 (about 50% activity at pH 3.5 and pH 5.5); Aspergillus japonicus [Semenova 2003]
- 4-6; Penicillium oxalicum [Tu 2014]
- 4-6.5 (pH 4.0: about 45% of maximal activity, pH 6.5: about 50% of maximal activity, pectin hydrolase II); Aureobasidium pullulans [Manachini 1988]
- 4-8 (pH 4: 24% of maximal activity, pH 8: 98% of maximal activity, no activity at pH 9, isoenzyme PE II); Phytophthora infestans [Foerster 1988]
- 4-9 (very low activity at pH 4, sudden increase of activity at higher pH up to pH 7, slight decrease of activity at higher pH); Musa acuminata [Ly-Nguyen 2004]
- 4-9.5; Prunus armeniaca [Karakus 2009]
- 4.2-6; Aspergillus flavus [Jiang 2014]
- 4.5-5 (about 90% activity at pH 4.5,4.6, and 4.8, 100% activity at pH 4.7, about 60% activity at pH 4.9, about 50% activity at pH 5.0); Aspergillus niger [Jiang 2013]
- 4.5-7.5; Citrus sinensis [Cameron 2008, Luzio 2008]
- 4.5-8 (pH-dependent activity pattern, pH-profile, overview); Solanum lycopersicum, Aspergillus aculeatus [Duvetter 2006]
- 4.5-8.5 (pH 4.5: about 75% of maximal activity, pH 8.5: about 80% of maximal activity); Acrocylindrium sp. [Kimura 1973]
- 4.5-9 (rapid increase of activity between pH 4.5-6.5, low loss of activity at pH values above 7.5, 83% of maximum activity at pH 9.0); Capsicum annuum [Castro 2004]
- 4.5-9.5; Citrus bergamia [Laratta 2008]
- 4.5-9.5 (at pH 4.5 no activity without added NaCl or in the presence of 25 mM NaCl, activity detected in the presence of 200 mM NaCl, at pH 6.5 no activity without added NaCl, activity detected in the presence of 25 or 200 mM NaCl, at pH 7.5 activity detected with and without added NaCl, at pH 9.5 maximum activity without added NaCl or in the presence of 25 mM NaCl, significantly lower activity in the presence of 200 mM NaCl); Citrus sinensis [Cameron 2005]
- 4.7-9 (pH 4.7: about 45% of maximal activity, pH 9.0: about 65% of maximal activity); Naganishia albida [Finzenhagen 1984]
- 4.8-6.8 (about 55% of maximal activity at pH 4.8 and at pH 6.8, pectin hydrolase I); Aureobasidium pullulans [Manachini 1988]
- 5-10 (less than 50% of activity at pH 5 and 10); Citrus sinensis [Do Amaral 2005]
- 5-10 (no activity at pH 5, sudden increase of activity at higher pH up to pH 8, strong decrease of activity at pH 10); Daucus carota, Fragaria x ananassa [Ly-Nguyen 2004]
- 5-6 (about 55% activity at pH 5-6); Dickeya chrysanthemi [Laurent 2000]
- 5-8.5; Brassica napus [Solecka 2008]
- 5-9 (pH 5: 58% of maximal activity, pH 9: 64% of maximal activity, isoenzyme PE I); Phytophthora infestans [Foerster 1988]
- 5.2-7.6 (pH 5.2: about 75% of maximal activity, pH 7.6: about 70% of maximal activity); Sitophilus oryzae [Shen 1999]
- 5.6-7.6 (isoform alpha activity is similar at pH 5.6 and pH 7.6, isoform gamma activity is higher at pH 5.6); Vigna radiata [Goldberg 2001]
- 6-10 (about 70% of maximal activity at pH 6.0 and at pH 10.0); Citrus natsudaidai [Manabe 1973]
- 6-7 (maximum stability); Cucumis sativa [Guiavarc'h 2003]
- 6-9 (inactive at pH 5.0 and above pH 10.0, over 90% of maximal activity at pH 6.0-8.0); Sphenophorus levis [Habrylo 2018]
- 6-9 (pH 6.0: about 40% of maximal activity, pH 9.0: about 70% of maximal activity); Carica papaya [Lourenco 1984]
- 6-9.5 (no enzyme activity below pH 6 at 50 mM NaCl, minimal level of activity at 10 mM NaCl between pH 7.5 and 9.5, no enzyme activity at 10 mM below pH 7.5); Citrus sinensis [Cameron 2003]
- 6.5-8.5 (pH 6.5: about 50% of maximal activity, pH 8.5: about 60% of maximal activity); Trichoderma reesei [Markovic 1985b]
- 6.5-9 (over 50% of maximal activity within this range); Prunus armeniaca [Uenal 2015]
- 7-10 (high activity is observed between pH 7.0 and 10.0); Datura inoxia, Datura stramonium [Dixit 2013]
- 7-10 (high activity is observed between pH 7.010.0); Datura metel [Dixit 2013]
- 7-8 (over 70% of maximal activity in a narrow pH range with the maximal activity occurring at pH 7.5, whereas enzyme activity at lower and higher pH values is very low); Prunus armeniaca [Uenal 2015]
- 7-8 (pH 7.0: about 35% of maximal activity, pH 8.0: about 25% of maximal activity); Solanum betaceum [de los Santos 2020]
- 7.5-11 (pH 7.5: about 50% of maximal activity, pH 11.0: about 85% of maximal activity); Citrus nobilis [Rillo 1992]
- 7.5-9.5; Psidium guajava [Leite 2005]

Temperature optimum:
- 20 °C (assay at); Daucus carota, Lactuca sativa [Rico 2007]
- 22 °C (assay at); Citrus sinensis, Citrus reticulata, Citrus reticulata × Citrus sinensis, Solanum lycopersicum, Aspergillus aculeatus [Carbonell 2006, Duvetter 2006, Plaza 2007, Torres 2016]
- 22 °C (assay at room temperature); Citrus sinensis [Nguyen 2017]
- 22.5 °C (assay at); Solanum lycopersicum [Guiavarc'h 2003]
- 23 °C (assay at); Hippophae rhamnoides subsp. rhamnoides, Hippophae rhamnoides subsp. mongolica [Harrison 2006]
- 24 °C (assay at room temperature); Capsicum frutescens [Arancibia 2006]
- 25 °C (assay at); Arabidopsis thaliana [Senechal 2017]
- 25-35 °C; Clostridium multifermentans [Versteeg 1979]
- 27.5 °C (assay at); Dickeya chrysanthemi, Citrus sinensis, Aspergillus sp. [Bruhn 2009]
- 30 °C; Aspergillus pseudoglaucus [Arotupin 2008]
- 30 °C (assay at); Cucumis sativa, Dickeya chrysanthemi, Citrus sinensis, Arabidopsis thaliana, Botrytis cinerea [Guiavarc'h 2003, Fries 2007, Tran 2007, L'Enfant 2015]
- 35 °C (assay at); Aspergillus niger [Kent 2016]
- 35 °C (at pH 4.4 and normal pressure, temperature optimum shifted to higher temperatures at higher pressure); Solanum lycopersicum [Verlent 2004]
- 35 °C (isoenzyme PME I and PME II); Carica papaya [Lim 1993]
- 37 °C (assay at); Dickeya chrysanthemi, Citrus sinensis, Aspergillus sp. [Bruhn 2009]
- 40 °C; Aspergillus japonicus, Acrocylindrium sp., Oculimacula yallundae, Athelia rolfsii, Dickeya chrysanthemi [Versteeg 1979, Shevchik 1996]
- 40 °C (recombinant enzyme); Sphenophorus levis [Habrylo 2018]
- 40 °C (soluble enzyme); Aspergillus foetidus [Markovic 1985a]
- 45 °C; Naganishia albida, Coniella diplodiella, Athelia rolfsii, Solanum lycopersicum, Aspergillus niger [Finzenhagen 1984, Versteeg 1979, Yoshihara 1977, Lee 2003, Zhang 2018]
- 45 °C (at pH 8 and normal pressure, temperature optimum shifted to higher temperatures at higher pressure); Solanum lycopersicum [Verlent 2004]
- 50 °C; Aureobasidium pullulans, Phaseolus vulgaris, Solanum lycopersicum, Dickeya chrysanthemi, Citrus sinensis, Prunus armeniaca, Penicillium oxalicum, Aspergillus niger [Manachini 1988, Versteeg 1979, Pitkänen 1992, Laurent 2000, Do Amaral 2005, Karakus 2008, Tu 2014, Jiang 2013, Kant 2012]
- 50 °C (CNBr-Sepharose 4B immobilized enzyme); Aspergillus foetidus [Markovic 1985a]
- 50 °C (assay at); Malpighia glabra [de Assis 2007]
- 50 °C (immobilized enzyme); Prunus armeniaca [Karakus 2009]
- 50 °C (recombinant enzyme); Acetivibrio thermocellus [Rajulapati 2017]
- 50 °C (soluble enzyme); Solanum lycopersicum [Markovic 1985a]
- 50-55 °C (isoenzyme PE I and PE II); Aspergillus oryzae [Lim 1983]
- 50-60 °C (at atmospheric pressure to 300 MPa); Solanum lycopersicum [Verlent 2007]
- 52 °C (enzyme immobilized on polyethylene terephthalate); Aspergillus foetidus [Markovic 1985a]
- 52.5-55 °C (at pH 7, sharp optimum); Capsicum annuum [Castro 2004]
- 55 °C; Fragaria sp., Aspergillus oryzae, Solanum lycopersicum, Aspergillus flavus [Versteeg 1979, Kitamoto 1999, Fachin 2002, Jiang 2014]
- 55 °C (at atmospheric pressure); Solanum lycopersicum [Van Den Broeck 2000]
- 55-60 °C; Citrus sinensis [Savary 2002]
- 59-60 °C; Fragaria x ananassa [Ly Nguyen 2002]
- 60 °C; Carica papaya, Citrus sinensis, Phaseolus vulgaris, Prunus armeniaca, Datura inoxia, Datura stramonium, Datura metel [Lourenco 1984, Koerner 1980, Anthon 2006, Ozler 2008, Dixit 2013, Kotnala 2018, Uenal 2015]
- 60 °C (free enzyme); Prunus armeniaca [Karakus 2009]
- 60 °C (longer exposure to this optimum temperatures resulted in inactivation of the enzyme); Solanum lycopersicum [Spelbrink 2014]
- 60-65 °C (at 100-200 MPa); Solanum lycopersicum [Van Den Broeck 2000]
- 61 °C (enzyme immobilized on polyethylene terephthalate); Solanum lycopersicum [Markovic 1985a]
- 62 °C (enzyme immobilized on pectin esterase); Solanum lycopersicum [Markovic 1985a]
- 63 °C; Malus sp. [Versteeg 1979]
- 65 °C; Citrus sinensis, Solanum lycopersicum [Lee 2003, Anthon 2006]
- 65-70 °C (at 200-300 MPa, optimal reaction conditions in the presence of Ca2+); Solanum lycopersicum [Van Den Broeck 2000]
- 75-85 °C; Psidium guajava [Leite 2005]
- 95 °C; Psidium guajava [Carvalho 2008]

Temperature range:
- -10 °C (sharp increase in reaction rate as the temperature approaches the melting temperature in the four model freeze systems including carboxymethylcellulose, fructose, maltodextrin or sucrose); Solanum lycopersicum [Terefe 2004]
- -10 °C (sharp increase in reaction rate as the temperature approaches the melting temperature, fructose, maltodextrin and sucrose enhance this effect); Solanum lycopersicum [Terefe 2002]
- 10-60 °C (10°C: about 45% of maximal activity, 60°C: about 25% of maximal activity); Athelia rolfsii [Yoshihara 1977]
- 10-60 °C (over 60% of maximal activity at 10-40°C, 25% at 5°C and 60°C, maximal activity at 45°C, inactivation at 65°C); Aspergillus niger [Zhang 2018]
- 20-40 °C; Solanum lycopersicum [Plaza 2007]
- 20-70 °C (rapid increase of activity between 30 and 40°C, rapid loss of activity above 55°C); Capsicum annuum [Castro 2004]
- 23 °C (no methanol production in whole green beans); Phaseolus vulgaris [Anthon 2006]
- 25-65 °C (activity increases with increasing temperature up to 45°C and decreases above); Solanum lycopersicum [Lee 2003]
- 25-65 °C (activity increases with increasing temperature up to 65°C); Citrus sinensis [Lee 2003]
- 25-65 °C (the rate of de-esterification increases substantially with increasing temperature); Solanum lycopersicum [Anthon 2006]
- 30-50 °C (about 50% of maximal activity at 30°C and at 50°C); Naganishia albida [Finzenhagen 1984]
- 30-65 °C (the enzyme activity is increased during the raise in temperature from 30°C to 65°C with the maximum activity observed at 60°C. Above 65°C, the activity of PME decreases rapidly); Carica papaya [Kotnala 2018]
- 30-65 °C (the enzyme activity is slightly increased at temperatures above 30°C, but peaks at 55°C. At temperatures above 55°C, the activity drops rapidly, and no activity is detected at 65°C); Aspergillus flavus [Jiang 2014]
- 30-70 °C (50% of activity at 30°C, 30% of activity at 70°C); Citrus sinensis [Do Amaral 2005]
- 30-70 °C (PME activity during isobaric-isothermal treatment, overview); Solanum lycopersicum [Verlent 2007]
- 35-60 °C (90-100% activity from 35-50°C, about 30% activity at 55°C, no activity at 60°C); Aspergillus niger [Jiang 2013]
- 35-65 °C (about 45% of maximal activity at 35°C and at 65°C, pectin hydrolase I); Aureobasidium pullulans [Manachini 1988]
- 35-65 °C (highest activity detected at 65°C); Phaseolus vulgaris, Solanum lycopersicum [Anthon 2006]
- 40-55 °C; Penicillium oxalicum [Tu 2014]
- 40-65 °C (40°C: about 20% of maximal activity, 65°C: about 25% of maximal activity); Carica papaya [Lourenco 1984]
- 42-56 °C (42°C: about 80% of maximal activity, 56°C: about 45% of maximal activity, hydrolase II); Aureobasidium pullulans [Manachini 1988]
- 45-65 °C (very low activity below 45°C); Phaseolus vulgaris [Anthon 2006]
- 5-55 °C (over 50% of maximal activity at 20-50°C, activity range, profile overview); Sphenophorus levis [Habrylo 2018]
- 50 °C (heating intact beans to 50°C causes PME activation and enzyme remains active even at 23°C); Phaseolus vulgaris [Anthon 2006]
- 60-90 °C (maximum activity is observed at 60°C after that activity decreases sharply up to almost zero at 90°C); Datura inoxia [Dixit 2013]
- 60-90 °C (maximum activity is observed at 60°C. The activity decreases sharply up to almost zero at 90°C); Datura stramonium, Datura metel [Dixit 2013]
- 65 °C (0°C: about 20% of maximal activity, 65°C: 10% of maximal activity); Dickeya chrysanthemi [Pitkänen 1992]
- 80 °C (no activity); Citrus sinensis [Do Amaral 2005]

pI:
- acidic and alkaline isoforms detected in both varieties; Cichorium intybus [Thonar 2006]
- acidic isoelectric pH; Aspergillus aculeatus [Duvetter 2006]
- 10.1 (isoelectric focusing); Citrus sinensis [Cameron 2003]
- 3.8 (isoelectric focusing); Aspergillus japonicus [Semenova 2003]
- 4.2 (sequence calculation); Aspergillus niger [Zhang 2018]
- 5 (isoelectric focusing, isoform 3); Dianthus caryophyllus [Saher 2005]
- 5.2 (isoelectric focusing, isoform 2); Dianthus caryophyllus [Saher 2005]
- 5.3 (at least 7 isoforms, isoelectric focusing, pH gradient 3.5-10); Nicotiana tabacum [Li 2002]
- 5.5 (at least 7 isoforms, isoelectric focusing, pH gradient 3.5-10); Nicotiana tabacum [Li 2002]
- 5.9 (at least 7 isoforms, isoelectric focusing, pH gradient 3.5-10); Nicotiana tabacum [Li 2002]
- 6-9.3 (isoelectric focusing, several bands with pI values of 6.1, 6.3, 7.5, 7.9, and >9.3 detected); Capsicum annuum [Castro 2004]
- 6.3-6.8 (at least 7 isoforms, isoelectric focusing, pH gradient 3.5-10); Nicotiana tabacum [Li 2002]
- 6.7 (isoelectric focusing); Diospyros kaki [Ciardiello 2004]
- 6.7-7.8 (due to heterogenities); Kali turgidum [Barderas 2007]
- 6.8 (calculated from amino acid sequence); Pisum sativum [Gomez 2013]
- 7 (isoelectric focusing, pH gradient 3-10, neutral isoform); Linum usitatissimum [Al-Qsous 2004]
- 7.2 (isoelectric focusing, isoform 1); Dianthus caryophyllus [Saher 2005]
- 7.3 (isoelectric focusing); Actinidia chinensis [Ciardiello 2004]
- 7.3-7.4 (at least 7 isoforms, isoelectric focusing, pH gradient 3.5-10); Nicotiana tabacum [Li 2002]
- 7.8 (calculated from amino acid sequence); Olea europaea [Salamanca 2010]
- 8.3 (isoelectric focusing, pH gradient 3-10, basic isoform); Linum usitatissimum [Al-Qsous 2004]
- 8.5 (at least 7 isoforms, isoelectric focusing, pH gradient 3.5-10); Nicotiana tabacum [Li 2002]
- 8.5 (isoelectric focusing); Nicotiana tabacum [Bosch 2005]
- 8.6 (calculated from the deduced amino acid sequence for the mature protein); Nicotiana tabacum [Bosch 2005]
- 9 (pI above 9, isoelectric focusing, pH range pH 3-9); Fragaria x ananassa [Ly Nguyen 2002]
- 9.1 (at least 7 isoforms, isoelectric focusing, pH gradient 3.5-10); Nicotiana tabacum [Li 2002]
- 9.2 (isoelectric focusing); Citrus sinensis [Savary 2002]
- 9.3 (above, isoelectric focusing pH range pH 3-10); Solanum lycopersicum [Fachin 2002]
- 9.31 (isoelectric focusing); Citrus sinensis [Cameron 2005]
- 9.6 (isoelectric focusing); Arabidopsis thaliana [Guenin 2011]
- 9.6 (isoelectric focusing, pH gradient 3-10, very basic isoform, i.e. luPME5); Linum usitatissimum [Al-Qsous 2004]
- 9.8 (calculated from amino acid sequence); Arabidopsis thaliana [Guenin 2011]
- 9.8 (isoelectric focusing); Daucus carota, Linum usitatissimum [Markovic 2002, Johansson 2002, Mareck 2012]

References:
[Foerster 1988] Foerster, H. Pectinesterases from Phytophthora infestans (1988), Methods Enzymol., 161, 355-361.
[Manachini 1988] Manachini, P.L.; Parini, C.; Fortina, M.G. Pectic enzymes from Aureobasidium pullulans LV 10 (1988), Enzyme Microb. Technol., 10, 682-685.
[Markovic 1985a] Markovic, O.; Machova, E. Immobilization of pectin esterase from tomatoes and Aspergillus foetidus on various supports (1985), Collect. Czech. Chem. Commun., 50, 2021-2027.
[Markovic 1985b] Markovic, O.; Slezarik, A.; Labudova, I. Purification and characterization of pectinesterase and polygalacturonase from Trichoderma reesei (1985), FEMS Microbiol. Lett., 27, 267-271.
[Finzenhagen 1984] Finzenhagen, U.; Emeis, C.C. Pectinesterase from yeast Cryptococcus albidus (1984), Eur. Congr. Biotechnol., 3, 397-401.
[Lourenco 1984] Lourenco, E.J.; Catutani, A.T. Purification and properties of pectinesterase from papaya (1984), J. Sci. Food Agric., 35, 1120-1127.
[Lim 1983] Lim, J.Y.; Fujio, Y.; Ueda, S. Purification and characterization of pectinesterase and pectin lyase from Aspergillus oryzae A-3 (1983), J. Appl. Biochem., 5, 91-98.
[Koerner 1980] Koerner, B.; Zimmermann, G.; Berk, Z. Orange pectinesterase: purification, properties, and effect on cloud stability (1980), J. Food Sci., 45, 1203-1206.
[Versteeg 1979] Versteeg, C. Pectinesterases from the orange fruit - their purification, general characteristics and juice cloud destabilizating properties (1979), Agric. Res. Rep. (Versl. Landbouwkd. Onderz.), 892, 1-109.
[Yoshihara 1977] Yoshihara, O.; Matsuo, T.; Kaji, A. Purification and properties of acid pectinesterase from Corticium rolfsii (1977), Agric. Biol. Chem., 41, 2335-2341.
[Manabe 1973] Manabe, M. Purification and properties of Citrus natsudaidai pectinesterase (1973), Agric. Biol. Chem., 37, 1487-1491.
[Kimura 1973] Kimura, H.; Uchino, F.; Mizushima, S. Purification and properties of pectinesterase from Acrocylindrium (1973), Agric. Biol. Chem., 37, 1209-1210.
[Shen 1999] Shen, Z.; Manning, G.; Reese, J.C.; Reeck, G.R. Pectin methylesterase from the rice weevil, Sitophilus oryzae (L.) (Coleoptera: curculionidae): purification and characterization (1999), Insect Biochem. Mol. Biol., 29, 209-214.
[Kitamoto 1999] Kitamoto, N.; Okada, H.; Yoshino, S.; Ohmiya, K.; Tsukagoshi, N. Pectin methylesterase gene (pmeA) from Aspergillus oryzae KBN616: its sequence analysis and overexpression, and characterization of the gene product (1999), Biosci. Biotechnol. Biochem., 63, 120-124.
[Pitkänen 1992] Pitkänen, K.; Heikinheimo, R.; Pakkanen, R. Purification and characterization of Erwinia chrysanthemi B374 pectin methylesterase produced by Bacillus subtilis (1992), Enzyme Microb. Technol., 14, 832-836.
[Lim 1993] Lim, Y.M.; Chung, M.C.M. Isolation and characterization of pectin methylesterase from papaya (1993), Arch. Biochem. Biophys., 307, 15-20.
[Shevchik 1996] Shevchik, V.E.; Condemine, G.; Hugouvieux-Cotte-Pattat, N.; Robert-Baudouy, J. Characterization of pectin methylesterase B, an outer membrane lipoprotein of Erwinia chrysanthemi 3937 (1996), Mol. Microbiol., 19, 455-466.
[Rillo 1992] Rillo, L.; Castaldo, D.; Giovane, A.; Servillo, L.; Balestrieri, G.; Quagliuolo, L. Purification and properties of pectin methylesterase from mandarin orange fruit. (1992), J. Agric. Food Chem., 40, 591-593.
[Semenova 2003] Semenova, M.V.; Grishutin, S.G.; Gusakov, A.V.; Okunev, O.N.; Sinitsyn, A.P. Isolation and properties of pectinases from the fungus Aspergillus japonicus (2003), Biochemistry (Moscow), 68, 559-569.
[Ly Nguyen 2002] Ly Nguyen, B.; Van Loey, A.; Fachin, D.; Verlent, I.; Indrawati; Hendrickx, M.; Hendrickx, I.M. Purification, characterization, thermal, and high-pressure inactivation of pectin methylesterase from bananas (cv Cavendish) (2002), Biotechnol. Bioeng., 78, 683-691.
[Terefe 2002] Terefe, N.S.; Hendrickx, M. Kinetics of the pectin methylesterase catalyzed de-esterification of pectin in frozen food model systems (2002), Biotechnol. Prog., 18, 221-228.
[Fachin 2002] Fachin, D.; Van Loey, A.M.; Nguyen, B.L.; Verlent, I.; Indrawati; Hendrickx, M.E. Comparative Study of the inactivation kinetics of pectin methylesterase in tomato juice and purified form (2002), Biotechnol. Prog., 18, 739-744.
[Terefe 2004] Terefe, N.S.; Nhan, M.T.; Vallejo, D.; Van Loey, A.; Hendrickx, M. Modeling the kinetics of the pectin methylesterase catalyzed de-esterfication of pectin in frozen systems (2004), Biotechnol. Prog., 20, 480-490.
[Laurent 2000] Laurent, F.; Kotoujansky, A.; Bertheau, Y. Overproduction in Escherichia coli of the pectin methylesterase A from Erwinia chrysanthemi 3937: one-step purification, biochemical characterization, and production of polyclonal antibodies (2000), Can. J. Microbiol., 46, 474-480.
[Markovic 2002] Markovic, O.; Cederlund, E.; Griffiths, W.J.; Lipka, T.; Jornvall, H. Characterization of carrot pectin methylesterase (2002), Cell. Mol. Life Sci., 59, 513-518.
[Guiavarc'h 2003] Guiavarc'h, Y.; Sila, D.; Duvetter, T.; Van Loey, A.; Hendrickx, M. Influence of sugars and polyols on the thermal stability of purified tomato and cucumber pectinmethylesterases: a basis for TTI development (2003), Enzyme Microb. Technol., 33, 544-555.
[Johansson 2002] Johansson, K.; El-Ahmad, M.; Friemann, R.; Jornvall, H.; Markovic, O.; Eklund, H. Crystal structure of plant pectin methylesterase (2002), FEBS Lett., 514, 243-249.
[Van Den Broeck 2000] Van Den Broeck, I.; Ludikhuyze, L.R.; Van Loey, A.M.; Hendrickx, M.E. Effect of temperature and/or pressure on tomato pectinesterase activity (2000), J. Agric. Food Chem., 48, 551-558.
[Savary 2002] Savary, B.J.; Hotchkiss, A.T.; Cameron, R.G. Characterization of a salt-independent pectin methylesterase purified from valencia orange peel (2002), J. Agric. Food Chem., 50, 3553-3558.
[Cameron 2003] Cameron, R.G.; Savary, B.J.; Hotchkiss, A.T.; Fishman, M.L.; Chau, H.K.; Baker, R.A.; Grohmann, K. Separation and characterization of a salt-dependent pectin methylesterase from Citrus sinensis var. Valencia fruit tissue (2003), J. Agric. Food Chem., 51, 2070-2075.
[Lee 2003] Lee, C.W.; Wu, M.C.; Lee, B.H.; Jiang, C.M.; Chang, H.M. Changes in molecular weight of transacylated pectin catalyzed by tomato and citrus pectinesterases as determined by gel permeation chromatography (2003), J. Agric. Food Chem., 51, 5455-5461.
[Goldberg 2001] Goldberg, R.; Pierron, M.; Bordenave, M.; Breton, C.; Morvan, C.; Herve du Penhoat, C. Control of mung bean pectinmethylesterase isoform activities: influence of pH and carboxyl group distribution along the pectic chains (2001), J. Biol. Chem., 276, 8841-8847.
[Al-Qsous 2004] Al-Qsous, S.; Carpentier, E.; Klein-Eude, D.; Burel, C.; Mareck, A.; Dauchel, H.; Gomord, V.; Balange, A.P. Identification and isolation of a pectin methylesterase isoform that could be involved in flax cell wall stiffening (2004), Planta, 2004, 369-378.
[Li 2002] Li, Y.Q.; Mareck, A.; Faleri, C.; Moscatelli, A.; Liu, Q.; Cresti, M. Detection and localization of pectin methylesterase isoforms in pollen tubes of Nicotiana tabacum L (2002), Planta, 214, 734-740.
[Thonar 2006] Thonar, C.; Liners, F.; Van Cutsem, P. Polymorphism and modulation of cell wall esterase enzyme activities in the chicory root during the growing season (2006), J. Exp. Bot., 57, 81-89.
[Leite 2005] Leite, K.M.d.S.C.; Tadiotti, A.C.; Baldochi, D.; Oliveira, O.M.M.F. Partial purification, heat stability and kinetic characterization of the pectinmethylesterase from Brazilian guava, Paluma cultivars (2005), Food Chem., 94, 565-572.
[Castro 2004] Castro, S.M.; Van Loey, A.; Saraiva, J.A.; Smout, C.; Hendrickx, M. Activity and process stability of purified green pepper (Capsicum annuum) pectin methylesterase (2004), J. Agric. Food Chem., 52, 5724-5729.
[Ciardiello 2004] Ciardiello, M.A.; Tamburrini, M.; Tuppo, L.; Carratore, V.; Giovane, A.; Mattei, B.; Camardella, L. Pectin methylesterase from kiwi and kaki fruits: Purification, characterization, and role of pH in the enzyme regulation and interaction with the kiwi proteinaceous inhibitor (2004), J. Agric. Food Chem., 52, 7700-7703.
[Ly-Nguyen 2004] Ly-Nguyen, B.; Van Loey, A.M.; Smout, C.; Verlent, I.; Duvetter, T.; Hendrickx, M.E. Effect of intrinsic and extrinsic factors on the interaction of plant pectin methylesterase and its proteinaceous inhibitor from kiwi fruit (2004), J. Agric. Food Chem., 52, 8144-8150.
[Cameron 2005] Cameron, R.G.; Savary, B.J.; Hotchkiss, A.T.; Fishman, M.L. Isolation, characterization, and pectin-modifying properties of a thermally tolerant pectin methylesterase from Citrus sinensis var. Valencia (2005), J. Agric. Food Chem., 53, 2255-2260.
[Peng 2005] Peng, C.C.; Hsiao, E.S.; Ding, J.L.; Tzen, J.T. Functional expression in pichia pastoris of an acidic pectin methylesterase from jelly fig (Ficus awkeotsang) (2005), J. Agric. Food Chem., 53, 5612-5616.
[Anthon 2006] Anthon, G.E.; Barrett, D.M. Characterization of the temperature activation of pectin methylesterase in green beans and tomatoes (2006), J. Agric. Food Chem., 54, 204-211.
[Do Amaral 2005] Do Amaral, S.H.; De Assis, S.A.; Oliveira, O.M.M.D.F. Partial purification and characterization of pectin methylesterase from orange (Citrus sinensis) CV. Pera-Rio (2005), J. Food Biochem., 29, 367-380.
[Arancibia 2006] Arancibia, R.A.; Motsenbocker, C.E. Pectin methylesterase activity in vivo differs from activity in vitro and enhances polygalacturonase-mediated pectin degradation in tabasco pepper (2006), J. Plant Physiol., 163, 488-496.
[Verlent 2004] Verlent, I.; van Loey, A.; Smout, C.; Duvetter, T.; Nguyen, B.L.; Hendrickx, M.E. Changes in purified tomato pectinmethylesterase activity during thermal and high pressure treatment (2004), J. Sci. Food Agric., 84, 1839-1847.
[Bosch 2005] Bosch, M.; Cheung, A.Y.; Hepler, P.K. Pectin methylesterase, a regulator of pollen tube growth (2005), Plant Physiol., 138, 1334-1346.
[Saher 2005] Saher, S.; Piqueras, A.; Hellin, E.; Olmos, E. Pectin methyl esterases and pectins in normal and hyperhydric shoots of carnation cultured in vitro (2005), Plant Physiol. Biochem., 43, 155-159.
[Rico 2007] Rico, D.; Martin-Diana, A.B.; Barry-Ryan, C.; Henehan, G.T.; Frias, J.M. Simultaneous modelling of the thermal degradation kinetics of pectin methylesterase in lettuce (Lactuca sativa L.) and carrot (Daucus carota L.) extracts: analysis of seasonal variation and tissue type (2007), Biosci. Biotechnol. Biochem., 71, 2383-2392.
[Barderas 2007] Barderas, R.; Garcia-Selles, J.; Salamanca, G.; Colas, C.; Barber, D.; Rodriguez, R.; Villalba, M. A pectin methylesterase as an allergenic marker for the sensitization to Russian thistle (Salsola kali) pollen (2007), Clin. Exp. Allergy, 37, 1111-1119.
[Fries 2007] Fries, M.; Ihrig, J.; Brocklehurst, K.; Shevchik, V.E.; Pickersgill, R.W. Molecular basis of the activity of the phytopathogen pectin methylesterase (2007), EMBO J., 26, 3879-3887.
[Verlent 2007] Verlent, I.; Hendrickx, M.; Verbeyst, L.; Van Loey, A. Effect of temperature and pressure on the combined action of purified tomato pectinmethylesterase and polygalacturonase in presence of pectin (2007), Enzyme Microb. Technol., 40, 1141-1146.
[Carbonell 2006] Carbonell, J.V.; Contreras, P.; Carbonell, L.; Navarro, J.L. Pectin methylesterase activity in juices from mandarins, oranges and hybrids (2006), Eur. Food Res. Technol., 222, 478.
[Duvetter 2006] Duvetter, T.; Fraeye, I.; Sila, D.N.; Verlent, I.; Smout, C.; Hendrickx, M.; Van Loey, A. Mode of de-esterification of alkaline and acidic pectin methyl esterases at different pH conditions (2006), J. Agric. Food Chem., 54, 7825-7831.
[Plaza 2007] Plaza, L.; Duvetter, T.; Monfort, S.; Clynen, E.; Schoofs, L.; Van Loey, A.M.; Hendrickx, M.E. Purification and thermal and high-pressure inactivation of pectinmethylesterase isoenzymes from tomatoes (Lycopersicon esculentum): a novel pressure labile isoenzyme (2007), J. Agric. Food Chem., 55, 9259-9265.
[Harrison 2006] Harrison, J.E.; Beveridge, T.H. Pectinesterase activity and proximate analyses of sea buckthorn juices (2006), J. Food Sci., 71, C23-C27.
[Tribess 2006] Tribess, T.B.; Tadini, C.C. Inactivation kinetics of pectin methylesterase in orange juice as a function of pH and temperature/time process conditions (2006), J. Sci. Food Agric., 86, 1328-1335.
[de Assis 2007] de Assis, S.A.; Martins, A.B.; Oliveira, O.M. Purification and characterization of pectin methylesterase from acerola (Malpighia glabra L.) (2007), J. Sci. Food Agric., 87, 1845-1849.
[Arotupin 2008] Arotupin, D.J.; Akinyosoye, F.A.; Onifade, A.K. Purification and characterization of pectin methylesterase from Aspergillus repens isolated from cultivated soil (2008), Afr. J. Biotechnol., 7, 1991-1998.
[Solecka 2008] Solecka, D.; Zebrowski, J.; Kacperska, A. Are pectins involved in cold acclimation and de-acclimation of winter oil-seed rape plants? (2008), Ann. Bot., 101, 521-530.
[Cameron 2008] Cameron, R.G.; Luzio, G.A.; Goodner, K.; Williams, M.A. Demethylation of a model homogalacturonan with a salt-independent pectin methylesterase from citrus: I. Effect of pH on demethylated block size, block number and enzyme mode of action (2008), Carbohydr. Polym., 71, 287-299.
[Luzio 2008] Luzio, G.A.; Cameron, R.G. Demethylation of a model homogalacturonan with the salt-independent pectin methylesterase from citrus. II. Structure--function analysis (2008), Carbohydr. Polym., 71, 300-309.
[Laratta 2008] Laratta, B.; De Masi, L.; Minasi, P.; Giovane, A. Pectin methylesterase in Citrus bergamia R.: purification, biochemical characterization and sequence of the exon related to the enzyme active site (2008), Food Chem., 110, 829-837.
[Carvalho 2008] Carvalho, A.B.; de Assis, S.A.; Leite, K.M.; Bach, E.E.; Oliveira, O.M. Pectin methylesterase activity and ascorbic acid content from guava fruit, cv. Predilecta, in different phases of development (2008), Int. J. Food Sci. Nutr., 60, 255-265.
[Karakus 2009] Karakus, E.; Pekyardimci, S. Immobilization of apricot pectinesterase (Prunus armeniaca L.) on porous glass beads and its characterization (2009), J. Mol. Catal. B, 56, 13-19.
[Ozler 2008] Ozler, A.; Karakus, E.; Pekyardimci, S. Purification and biochemical characteristics of pectinesterase from Malatya apricot (Prunus armeniaca L.) (2008), Prep. Biochem. Biotechnol., 38, 358-375.
[Karakus 2008] Karakus, E.; Ozler, A.; Pekyardimci, S. Noncovalent immobilization of pectinesterase (Prunus armeniaca L.) onto bentonite (2008), Artif. Cells Blood Substit. Immobil. Biotechnol., 36, 535-550.
[Tran 2007] Tran, U.C.; Clarke, C.F. Endogenous synthesis of coenzyme Q in eukaryotes (2007), Mitochondrion, 7, 62-71.
[Bruhn 2009] Bruhn, D.; Mikkelsen, T.N.; Obro, J.; Willats, W.G.; Ambus, P. Effects of temperature, ultraviolet radiation and pectin methyl esterase on aerobic methane release from plant material (2009), Plant Biol., 11 Suppl 1, 43-48.
[Salamanca 2010] Salamanca, G.; Rodriguez, R.; Quiralte, J.; Moreno, C.; Pascual, C.Y.; Barber, D.; Villalba, M. Pectin methylesterases of pollen tissue, a major allergen in olive tree (2010), FEBS J., 277, 2729-2739.
[Guenin 2011] Guenin, S.; Mareck, A.; Rayon, C.; Lamour, R.; Assoumou Ndong, Y.; Domon, J.M.; Senechal, F.; Fournet, F.; Jamet, E.; Canut, H.; Percoco, G.; Mouille, G.; Rolland, A.; Rusterucci, C.; Guerineau, F.; Van Wuytswinkel, O.; Gillet, F.; Driouich, A.; Lerouge, P.; Gutierrez, L.; Pelloux, J. Identification of pectin methylesterase 3 as a basic pectin methylesterase isoform involved in adventitious rooting in Arabidopsis thaliana (2011), New Phytol., 192, 114-126.
[Spelbrink 2014] Spelbrink, R.E.; Giuseppin, M.L. Large-scale single step partial purification of potato pectin methylesterase that enables the use in major food applications (2014), Appl. Biochem. Biotechnol., 174, 1998-2006.
[Tu 2014] Tu, T.; Bai, Y.; Luo, H.; Ma, R.; Wang, Y.; Shi, P.; Yang, P.; Meng, K.; Yao, B. A novel bifunctional pectinase from Penicillium oxalicum SX6 with separate pectin methylesterase and polygalacturonase catalytic domains (2014), Appl. Microbiol. Biotechnol., 98, 5019-5028.
[Jiang 2014] Jiang, X.; Jia, Q.; Chen, L.; Chen, Q.; Yang, Q. Recombinant expression and inhibition mechanism analysis of pectin methylesterase from Aspergillus flavus (2014), FEMS Microbiol. Lett., 355, 12-19.
[Jiang 2013] Jiang, X.; Chen, P.; Yin, M.; Yang, Q. Constitutive expression, purification and characterisation of pectin methylesterase from Aspergillus niger in Pichia pastoris for potential application in the fruit juice industry (2013), J. Sci. Food Agric., 93, 375-381.
[Gomez 2013] Gomez, M.D.; Renau-Morata, B.; Roque, E.; Polaina, J.; Beltran, J.P.; Canas, L.A. PsPMEP, a pollen-specific pectin methylesterase of pea (Pisum sativum L.) (2013), Plant Reprod., 26, 245-254.
[Mareck 2012] Mareck, A.; Lamour, R.; Schaumann, A.; Chan, P.; Driouich, A.; Pelloux, J.; Lerouge, P. Analysis of LuPME3, a pectin methylesterase from Linum usitatissimum, revealed a variability in PME proteolytic maturation (2012), Plant Signal. Behav., 7, 59-61.
[Dixit 2013] Dixit, S.; Upadhyay, S.K.; Singh, H.; Pandey, B.; Chandrashekar, K.; Verma, P.C. Pectin methylesterase of Datura species, purification, and characterization from Datura stramonium and its application (2013), Plant Signal. Behav., 8, e25681.
[Kant 2012] Kant, S.; Gupta, R. Purification of pectin methylesterase from Lycopersicon esculentum and its application (2012), Protein Pept. Lett., 19, 1205-1211.
[Torres 2016] Torres, E.F.; Gonzalez-M, G.; Klotz, B.; Rodrigo, D. Effects of high hydrostatic pressure and temperature increase on Escherichia coli spp. and pectin methyl esterase inactivation in orange juice (2016), Food Sci. Technol. Int., 22, 173-180 .
[Habrylo 2018] Habrylo, O.; Evangelista, D.E.; Castilho, P.V.; Pelloux, J.; Henrique-Silva, F. The pectinases from Sphenophorus levis Potential for biotechnological applications (2018), Int. J. Biol. Macromol., 112, 499-508 .
[L'Enfant 2015] L'Enfant, M.; Domon, J.M.; Rayon, C.; Desnos, T.; Ralet, M.C.; Bonnin, E.; Pelloux, J.; Pau-Roblot, C. Substrate specificity of plant and fungi pectin methylesterases identification of novel inhibitors of PMEs (2015), Int. J. Biol. Macromol., 81, 681-691 .
[Kent 2016] Kent, L.M.; Loo, T.S.; Melton, L.D.; Mercadante, D.; Williams, M.A.; Jameson, G.B. Structure and properties of a non-processive, salt-requiring, and acidophilic pectin methylesterase from Aspergillus niger provide insights into the key determinants of processivity control (2016), J. Biol. Chem., 291, 1289-1306 .
[Senechal 2017] Senechal, F.; Habrylo, O.; Hocq, L.; Domon, J.M.; Marcelo, P.; Lefebvre, V.; Pelloux, J.; Mercadante, D. Structural and dynamical characterization of the pH-dependence of the pectin methylesterase-pectin methylesterase inhibitor complex (2017), J. Biol. Chem., 292, 21538-21547 .
[Zhang 2018] Zhang, Z.; Dong, J.; Zhang, D.; Wang, J.; Qin, X.; Liu, B.; Xu, X.; Zhang, W.; Zhang, Y. Expression and characterization of a pectin methylesterase from Aspergillus niger ZJ5 and its application in fruit processing (2018), J. Biosci. Bioeng., 126, 690-696 .
[Kotnala 2018] Kotnala, B.; N, S.M.; Vasu, P. Purification and characterization of a salt-dependent pectin methylesterase from Carica papaya fruit mesocarp-exocarp tissue (2018), J. Food Sci., 83, 2062-2070 .
[Uenal 2015] Uenal, M.U.e.; Sener, A. Extraction and characterization of pectin methylesterase from Alyanak apricot (Prunus armeniaca L) (2015), J. Food Sci. Technol., 52, 1194-1199 .
[Nguyen 2017] Nguyen, H.P.; Jeong, H.Y.; Jeon, S.H.; Kim, D.; Lee, C. Rice pectin methylesterase inhibitor28 (OsPMEI28) encodes a functional PMEI and its overexpression results in a dwarf phenotype through increased pectin methylesterification levels (2017), J. Plant Physiol., 208, 17-25 .
[Rajulapati 2017] Rajulapati, V.; Goyal, A. Molecular cloning, expression and characterization of pectin methylesterase (CtPME) from Clostridium thermocellum (2017), Mol. Biotechnol., 59, 128-140 .
[de los Santos 2020] de los Santos, M.; Jacobi, S.; Miñarro, M.; Balsalobre, J.; Guillén, A.; Gorbe, M. Kinetic characterization, thermal and pH inactivation study of peroxidase and pectin methylesterase from tomato (Solanum betaceum) (2020), Food Sci. Technol., 40, 273-279 .